EC 3.2.1.179: gellan tetrasaccharide unsaturated glucuronosyl hydrolase

Reaction catalysed:
- beta-D-Delta(4)-GlcA-(1->4)-beta-D-Glc-(1->4)-alpha-L-Rha-(1->3)-D-Glc + H2O = beta-D-Glc-(1->4)-alpha-L-Rha-(1->3)-D-Glc + 5-dehydro-4-deoxy-D-glucuronate
Other names: gellan tetrasaccharide unsaturated glucuronyl hydrolase; unsaturated glucuronyl hydrolase
Comments:
- The enzyme releases 4-deoxy-4(5)-unsaturated D-glucuronic acid from oligosaccharides produced by polysaccharide lyases, e.g. the tetrasaccharide beta-D-4-deoxy-Delta(4)-GlcAp-(1->4)-beta-D-Glcp-(1->4)-alpha-L-Rhap-(1->3)-D-Glcp produced by EC 4.2.2.25.
- The enzyme can also hydrolyze unsaturated chondroitin and hyaluronate disaccharides (beta-D-4-deoxy-Delta(4)-GlcAp-(1->3)-beta-D-GalNAc, beta-D-4-deoxy-Delta(4)-GlcAp-(1->3)-beta-D-GalNAc6S, beta-D-4-deoxy-Delta(4)-GlcAp2S-(1->3)-beta-D-GalNAc, beta-D-4-deoxy-Delta(4)-GlcAp-(1->3)-beta-D-GlcNAc), preferring the unsulfated disaccharides to the sulfated disaccharides.
Class: Hydrolases (EC 3.-.-.-) > Glycosylases (EC 3.2.-.-) > Glycosidases, i.e. enzymes hydrolyzing O- and S-glycosyl compounds (EC 3.2.1.-)
Rhea reactions: beta-D-Delta(4)-GlcA-(1->4)-beta-D-Glc-(1->4)-alpha-L-Rha-(1->3)-D-Glc + H2O = beta-D-Glc-(1->4)-alpha-L-Rha-(1->3)-D-Glc + 5-dehydro-4-deoxy-D-glucuronate (RHEA:31635); beta-D-4-deoxy-Delta(4)-GlcpA-(1->3)-beta-D-GalpNAc + H2O = 5-dehydro-4-deoxy-D-glucuronate + N-acetyl-beta-D-galactosamine (RHEA:31651); 4-deoxy-Delta(4)-beta-D-GlcpA2S-(1->3)-beta-D-GalpNAc + H2O = 5-dehydro-4-deoxy-2-O-sulfo-D-glucuronate + N-acetyl-beta-D-galactosamine (RHEA:31655); beta-D-4-deoxy-Delta(4)-GlcpA-(1->3)-beta-D-GlcpNAc + H2O = 5-dehydro-4-deoxy-D-glucuronate + N-acetyl-beta-D-galactosamine (RHEA:31659)

Swiss-Prot proteins (1 in 1 organisms):
- Bacillus sp. (strain GL1): ugl (Q9RC92)
